Regulon: YhcF regulon
Species: Clostridium acetobutylicum ATCC 824
Database: RegPrecise 3
Biological process: Multidrug resistance; Multidrug efflux
Regulator family: GntR/Others
Regulator locus tag: CAC0265
Regulog: YhcF - Clostridia-1
Regulator type: Transcription factor
Size: 6 genes in 2 operons
Method: comparative genomics reconstruction; positions are relative to the first gene's start codon

Regulated operons:
- CAC3561-CAC3560-CAC3559. Site: GTGTACTATTTATGTAATACAC at -174 (score 6.2). Genes: CAC3561: ABC-type transporter, permease component; CAC3560: ABC-type transporter, ATPase component; CAC3559: Membrane permease, predicted cation efflux pumps.
- yhcI-yhcF-yhcG. Site: GTGTATTATATACATAGTACAG at -65 (score 5.7). Genes: yhcI (CAC0264): ABC-type multidrug transport system, permease component; yhcF (CAC0265): Transcriptional regulator, GntR family; yhcG (CAC0266): ABC-type multidrug transport system, ATPase component.
